AASS
Organism: Homo sapiens
Identifier: Q9UDR5
Protein name: Alpha-aminoadipic semialdehyde synthase, mitochondrial

Regulation collected from pathway and interaction resources:
AR (Androgen receptor) regulates transcription of AASS [HTRIdb; PMID 20610535]

Intercellular roles and location: intracellular